Aldosterone synthesis and secretion
KEGG reference pathway map04925
Class: Organismal Systems > Endocrine system

Aldosterone is a steroid hormone synthesized in and secreted from the outer layer of the adrenal cortex, the zona glomerulosa. Aldosterone plays an important role in the regulation of systemic blood pressure through the absorption of sodium and water. Angiotensin II (Ang II), potassium (K+) and adrenocorticotropin (ACTH) are the main extracellular stimuli which regulate aldosterone secretion. These physiological agonists all converge on two major intracellular signaling pathways: calcium (Ca2+) mobilization and an increase in cAMP production. The increase in cytosolic calcium levels activates calcium/calmodulin- dependent protein kinases (CaMK), and the increased cAMP levels stimulate the activity of cAMP-dependent protein kinase, or protein kinase A (PKA). The activated CaMK, and possibly PKA, activates transcription factors (NURR1 and NGF1B, CREB) to induce StAR and CYP11B2 expression, the early and late rate- limiting steps in aldosterone biosynthesis, respectively, thereby stimulating aldosterone secretion.

[Interactions and regulation]
* AGT activates AGTR1.
* AGTR1 activates GNAQ/GNA11.
* GNAQ/GNA11 activates PLCB.
* PLCB activates D-myo-Inositol 1,4,5-trisphosphate and Diacylglycerol.
* PLCB indirectly inhibits KCNK3/KCNK9.
* D-myo-Inositol 1,4,5-trisphosphate activates ITPR1/ITPR2/ITPR3.
* Diacylglycerol activates PRKCA group (PRKCA, PRKCB, PRKCG, PRKCE).
* PRKCA group acts indirectly on PKD (phosphorylation).
* PKD activates the complex of ATF1 + CREB1 group (CREB1, ATF2, ATF4, CREB3, CREB5, ATF6B) by phosphorylation.
* Calcium cation activates CALM.
* CALM activates CAMK1/CAMK2/CAMK4.
* CAMK1/CAMK2/CAMK4 activates the complex of ATF1 + CREB1 group by phosphorylation.
* NR4A2 induces expression of CYP11B2 and STAR.
* NR4A1 induces expression of CYP11B2 and STAR.
* CREB1 group induces expression of CYP11B2 and STAR.
* POMC is linked to MC2R (relation type not given).
* MC2R activates GNAS.
* GNAS activates ADCY1 group (ADCY1, ADCY2, ADCY3, ADCY4, ADCY5, ADCY6, ADCY7, ADCY8, ADCY9).
* ADCY1 group activates 3',5'-Cyclic AMP.
* 3',5'-Cyclic AMP activates PKA.
* PKA activates the complex of ATF1 + CREB1 group by phosphorylation.
* NPPA activates NPR1.
* NPR1 activates 3',5'-Cyclic GMP.
* 3',5'-Cyclic GMP activates PDE2A.

[Orthologs on the map]
* 3beta-hydroxy-Delta5-steroid dehydrogenase / steroid Delta-isomerase (HSD3B, K00070) [EC 1.1.1.145, 5.3.3.1]: human HSD3B1, HSD3B2
* cholesterol monooxygenase (side-chain-cleaving) (CYP11A, K00498) [EC 1.14.15.6]: human CYP11A1
* steroid 21-monooxygenase (CYP21A, K00513) [EC 1.14.14.16]: human CYP21A2
* sodium/potassium-transporting ATPase subunit alpha (ATP1A, K01539) [EC 7.2.2.13]: human ATP1A1, ATP1A2, ATP1A3, ATP1A4
* sodium/potassium-transporting ATPase subunit beta (ATP1B, CD298, K01540): human ATP1B4, ATP1B1, ATP1B2, ATP1B3
* calmodulin (CALM, K02183): human CALML6, CALML5, CALM1, CALM2, CALM3, CALML3, CALML4; budding yeast CMD1
* classical protein kinase C alpha type (PRKCA, K02677) [EC 2.7.11.13]: human PRKCA, PRKCB, PRKCG; budding yeast PKC1
* angiotensin II receptor type 1 (AGTR1, K04166): human AGTR1
* melanocortin 2 receptor (MC2R, K04200): human MC2R
* protein kinase A (PKA, K04345) [EC 2.7.11.11]: human PRKACA, PRKACB, PRKACG, PRKX; budding yeast TPK1, TPK3, TPK2
* cyclic AMP-dependent transcription factor ATF-4 (ATF4, CREB2, K04374): human ATF4
* cyclic AMP-dependent transcription factor ATF-2 (ATF2, CREBP1, K04450): human ATF2
* nuclear receptor subfamily 4 group A member 1 (NR4A1, HMR, K04465): human NR4A1
* calcium/calmodulin-dependent protein kinase (CaM kinase) II (CAMK2, K04515) [EC 2.7.11.17]: human CAMK2A, CAMK2B, CAMK2D, CAMK2G
* guanine nucleotide-binding protein G(s) subunit alpha (GNAS, K04632): human GNAS
* guanine nucleotide-binding protein G(q) subunit alpha (GNAQ, K04634): human GNAQ
* guanine nucleotide-binding protein subunit alpha-11 (GNA11, K04635): human GNA11
* voltage-dependent calcium channel L type alpha-1C (CACNA1C, CAV1.2, K04850): human CACNA1C
* voltage-dependent calcium channel L type alpha-1D (CACNA1D, CAV1.3, K04851): human CACNA1D
* voltage-dependent calcium channel L type alpha-1F (CACNA1F, CAV1.4, K04853): human CACNA1F
* voltage-dependent calcium channel T type alpha-1G (CACNA1G, CAV3.1, K04854): human CACNA1G
* voltage-dependent calcium channel T type alpha-1H (CACNA1H, CAV3.2, K04855): human CACNA1H
* voltage-dependent calcium channel T type alpha-1I (CACNA1I, CAV3.3, K04856): human CACNA1I
* voltage-dependent calcium channel L type alpha-1S (CACNA1S, CAV1.1, K04857): human CACNA1S
* potassium channel subfamily K member 3 (KCNK3, K2P3.1, K04914): human KCNK3
* potassium channel subfamily K member 9 (KCNK9, K2P9.1, K04919): human KCNK9
* inositol 1,4,5-triphosphate receptor type 1 (ITPR1, K04958): human ITPR1
* inositol 1,4,5-triphosphate receptor type 2 (ITPR2, K04959): human ITPR2
* inositol 1,4,5-triphosphate receptor type 3 (ITPR3, K04960): human ITPR3
* potassium inwardly-rectifying channel subfamily J member 5 (KCNJ5, KIR3.4, K04999): human KCNJ5
* proopiomelanocortin (POMC, K05228): human POMC
* P-type Ca2+ transporter type 2B (ATP2B, K05850) [EC 7.2.2.10]: human ATP2B1, ATP2B2, ATP2B3, ATP2B4
* phosphatidylinositol phospholipase C, beta (PLCB, K05858) [EC 3.1.4.11]: human PLCB1, PLCB2, PLCB3, PLCB4
* calcium/calmodulin-dependent protein kinase IV (CAMK4, K05869) [EC 2.7.11.17]: human CAMK4
* cyclic AMP-responsive element-binding protein 1 (CREB1, K05870): human CREB1
* protein kinase D (PKD, K06070) [EC 2.7.11.13]: human PRKD3, PRKD2, PRKD1
* hormone-sensitive lipase (LIPE, HSL, K07188) [EC 3.1.1.79]: human LIPE
* steroid 11beta-monooxygenase / corticosterone 18-monooxygenase (CYP11B2, K07433) [EC 1.14.15.4, 1.14.15.5]: human CYP11B2
* adenylate cyclase 1 (ADCY1, K08041) [EC 4.6.1.1]: human ADCY1
* adenylate cyclase 2 (ADCY2, K08042) [EC 4.6.1.1]: human ADCY2
* adenylate cyclase 3 (ADCY3, K08043) [EC 4.6.1.1]: human ADCY3
* adenylate cyclase 4 (ADCY4, K08044) [EC 4.6.1.1]: human ADCY4
* adenylate cyclase 5 (ADCY5, K08045) [EC 4.6.1.1]: human ADCY5
* adenylate cyclase 6 (ADCY6, K08046) [EC 4.6.1.1]: human ADCY6
* adenylate cyclase 7 (ADCY7, K08047) [EC 4.6.1.1]: human ADCY7
* adenylate cyclase 8 (ADCY8, K08048) [EC 4.6.1.1]: human ADCY8
* adenylate cyclase 9 (ADCY9, K08049) [EC 4.6.1.1]: human ADCY9
* nuclear receptor subfamily 4 group A member 2 (NR4A2, NURR1, K08558): human NR4A2
* calcium/calmodulin-dependent protein kinase I (CAMK1, K08794) [EC 2.7.11.17]: human CAMK1D, CAMK1G, CAMK1; budding yeast CMK1, CMK2
* cyclic AMP-responsive element-binding protein 5 (CREB5, CREBPA, K09047): human CREB5
* cyclic AMP-responsive element-binding protein 3 (CREB3, K09048): human CREB3, CREB3L4, CREB3L2, CREB3L3, CREB3L1
* cyclic AMP-dependent transcription factor ATF-6 beta (ATF6B, CREBL1, K09049): human ATF6B
* activating transcription factor 1 (ATF1, K09053): human ATF1
* angiotensinogen (AGT, SERPINA8, K09821): human AGT
* atrial natriuretic peptide receptor 1 (NPR1, ANPRA, K12323) [EC 4.6.1.2]: human NPR1
* natriuretic peptide A (NPPA, K12334): human NPPA
* low-density lipoprotein receptor (LDLR, K12473): human LDLR
* sn1-specific diacylglycerol lipase (DAGL, K13806) [EC 3.1.1.116]: human DAGLB, DAGLA
* scavenger receptor class B, member 1 (SCARB1, K13885): human SCARB1
* calcium release-activated calcium channel protein 1 (ORAI1, K16056): human ORAI1
* steroidogenic acute regulatory protein, mitochondrial (STAR, K16931): human STAR
* novel protein kinase C epsilon type (PRKCE, K18050) [EC 2.7.11.13]: human PRKCE
* cGMP-dependent 3',5'-cyclic phosphodiesterase (PDE2A, K18283) [EC 3.1.4.17]: human PDE2A
* classical protein kinase C beta type (PRKCB, K19662) [EC 2.7.11.13]: human PRKCB
* classical protein kinase C gamma type (PRKCG, K19663) [EC 2.7.11.13]: human PRKCG

[Compounds]
* NAD+ (C00003)
* NADH (C00004)
* NADPH (C00005)
* NADP+ (C00006)
* AMP (C00020)
* Calcium cation (C00076)
* Diacylglycerol (C00165)
* Cholesterol (C00187)
* Arachidonate (C00219)
* Potassium cation (C00238)
* Progesterone (C00410)
* 3',5'-Cyclic AMP (C00575)
* 3',5'-Cyclic GMP (C00942)
* 18-Hydroxycorticosterone (C01124)
* D-myo-Inositol 1,4,5-trisphosphate (C01245)
* Sodium cation (C01330)
* Aldosterone (C01780)
* Pregnenolone (C01953)
* Corticosterone (C02140)
* 11-Deoxycorticosterone (C03205)
* 12(S)-HETE (C14777)
* 12(R)-HETE (C14822)

[Network elements (human)]
* Angiotensin-aldosterone signaling pathway (N00301)

[Related pathways]
* Steroid hormone biosynthesis (map00140)
* Arachidonic acid metabolism (map00590)
* Calcium signaling pathway (map04020)
* cGMP-PKG signaling pathway (map04022)
* cAMP signaling pathway (map04024)
* Renin-angiotensin system (map04614)
* Aldosterone-regulated sodium reabsorption (map04960)

[Cross-references]
* GO: 0035932

[References]
* Hattangady NG et al. Acute and chronic regulation of aldosterone production. Mol Cell Endocrinol 350:151-62 (2012) doi:10.1016/j.mce.2011.07.034
* Bollag WB. Regulation of aldosterone synthesis and secretion. Compr Physiol 4:1017-55 (2014) doi:10.1002/cphy.c130037
* Spat A and Hunyady L. Control of aldosterone secretion: a model for convergence in cellular signaling pathways. Physiol Rev 84:489-539 (2004) doi:10.1152/physrev.00030.2003
* Boon WC et al. Aldosterone secretion: a molecular perspective. Trends Endocrinol Metab 8:346-54 (1997) doi:10.1016/S1043-2760(97)00136-7
* Bassett MH et al. The orphan nuclear receptors NURR1 and NGFIB regulate adrenal aldosterone production. Mol Endocrinol 18:279-90 (2004) doi:10.1210/me.2003-0005
* Guagliardo NA et al. Minireview: aldosterone biosynthesis: electrically gated for our protection. Endocrinology 153:3579-86 (2012) doi:10.1210/en.2012-1339
* Spat A et al. The role of mitochondrial Ca(2+) and NAD(P)H in the control of aldosterone secretion. Cell Calcium 52:64-72 (2012) doi:10.1016/j.ceca.2012.01.009
* Spat A and Szanda G. Special features of mitochondrial Ca(2)(+) signalling in adrenal glomerulosa cells. Pflugers Arch 464:43-50 (2012) doi:10.1007/s00424-012-1086-y
* Tsai LC and Beavo JA. The roles of cyclic nucleotide phosphodiesterases (PDEs) in steroidogenesis. Curr Opin Pharmacol 11:670-5 (2011) doi:10.1016/j.coph.2011.09.003
* Delcayre C and Silvestre JS. Aldosterone and the heart: towards a physiological function? Cardiovasc Res 43:7-12 (1999) doi:10.1016/S0008-6363(99)00088-7
* Lisurek M and Bernhardt R. Modulation of aldosterone and cortisol synthesis on the molecular level. Mol Cell Endocrinol 215:149-59 (2004) doi:10.1016/j.mce.2003.11.008
* Miller WL. Steroid hormone synthesis in mitochondria. Mol Cell Endocrinol 379:62-73 (2013) doi:10.1016/j.mce.2013.04.014
* Martinez-Arguelles DB and Papadopoulos V. Mechanisms mediating environmental chemical-induced endocrine disruption in the adrenal gland. Front Endocrinol (Lausanne) 6:29 (2015) doi:10.3389/fendo.2015.00029
* PubMed ids linked to this entry: 10536682, 14645496, 15026188, 15044681, 18406824, 21839803, 21962440, 22364774, 22395411, 22689262, 23628605, 24944029, 25788893
